MNXR177877: RXN3O-58.c

Reaction: 4-hydroxy-3-(all-trans-hexaprenyl)benzoate (MNXM1371538) + H(+) (MNXM1) + O2 (MNXM735438) + NADPH (MNXM738702) = 3,4-dihydroxy-5-(all-trans-hexaprenyl)benzoate (MNXM2783) + NADP(+) (MNXM5) + H2O (WATER)
Mass and charge balanced.
Compounds:
- 4-hydroxy-3-(all-trans-hexaprenyl)benzoate (MNXM1371538; chebi:84492), C37H53O3, charge -1, SMILES CC(C)=CCC/C(C)=C/CC/C(C)=C/CC/C(C)=C/CC/C(C)=C/CC/C(C)=C/CC1=CC(C(=O)[O-])=CC=C1O
- H(+) (MNXM1; mnx:PROTON), H, charge 1, SMILES [H+]
- O2 (MNXM735438; chebi:15379), O2, charge 0, SMILES O=O
- NADPH (MNXM738702; chebi:57783), C21H26N7O17P3, charge -4, SMILES NC(=O)C1=CN([C@@H]2O[C@H](COP(=O)([O-])OP(=O)([O-])OC[C@H]3O[C@@H](N4C=NC5=C4N=CN=C5N)[C@H](OP(=O)([O-])[O-])[C@@H]3O)[C@@H](O)[C@H]2O)C=CC1
- 3,4-dihydroxy-5-(all-trans-hexaprenyl)benzoate (MNXM2783; chebi:58373), C37H53O4, charge -1, SMILES CC(C)=CCC/C(C)=C/CC/C(C)=C/CC/C(C)=C/CC/C(C)=C/CC/C(C)=C/CC1=CC(C(=O)[O-])=CC(O)=C1O
- NADP(+) (MNXM5; chebi:58349), C21H25N7O17P3, charge -3, SMILES NC(=O)C1=CC=C[N+]([C@@H]2O[C@H](COP(=O)([O-])OP(=O)([O-])OC[C@H]3O[C@@H](N4C=NC5=C4N=CN=C5N)[C@H](OP(=O)([O-])[O-])[C@@H]3O)[C@@H](O)[C@H]2O)=C1
- H2O (WATER; mnx:WATER), H2O, charge 0, SMILES [H]O[H]
EC numbers: 1.14.13.-

The same reaction in each source database:
- ModelSEED rxn26747 (RXN3O-58.c): NADPH + O2 + H+ + 3-Hexaprenyl-4-hydroxybenzoate = H2O + NADP + 3-Hexaprenyl-4,5-dihydroxybenzoate
